Curated chemical-gene interactions, Comparative Toxicogenomics Database
Organism: Homo sapiens

The compound results in decreased activity of protein:
- LIG1 (PMID 15134906)
- OGG1 (PMID 26218629)

Effects on cell and tissue processes:
- the compound inhibits the reaction [chelerythrine results in increased apoptotic process], in HL-60 Cells (PMID 11853698)
- the compound inhibits the reaction [chelerythrine results in increased apoptotic process], in Blood Cells, Cell Line, Tumor (PMID 11853698)
- the compound inhibits the reaction [Citalopram results in increased apoptotic process], in Lymphocytes (PMID 9443068)
- the compound inhibits the reaction [Clomipramine results in increased apoptotic process], in Lymphocytes (PMID 9443068)
- the compound inhibits the reaction [Imipramine results in increased apoptotic process], in Lymphocytes (PMID 9443068)
- the compound inhibits the reaction [Quercetin results in increased apoptotic process] (PMID 8069862)
- the compound inhibits the reaction [Staurosporine results in increased apoptotic process], in HL-60 Cells (PMID 11853698)
- the compound inhibits the reaction [Staurosporine results in increased apoptotic process], in Blood Cells, Cell Line, Tumor (PMID 11853698)

Compound: Aurintricarboxylic Acid (MeSH D001312)
